Organism: Limosilactobacillus reuteri (Lactobacillus reuteri)

Sub-pathway: D-alanine from L-alanine
Step 1 of 1: Alanine racemase, gene alr, UniProt Q9FCV2, EC 5.1.1.1
  L-alanine = D-alanine [RHEA:20249]
  Cofactors: pyridoxal 5'-phosphate
  Function: Catalyzes the interconversion of L-alanine and D-alanine.
  Evidence for the pathway: by sequence model

Pathway: D-alanine biosynthesis (amino-acid biosynthesis) in Limosilactobacillus reuteri (Lactobacillus reuteri).
